Reaction: S-Glutathionyl benzoate + H2O = benzoate + glutathione
Not balanced or not checked.

The same reaction in each source database:
- SABIO-RK: H2O + S-Glutathionyl benzoate = Benzoate + Reduced glutathione

Names: glutathione transferase
EC numbers: 2.5.1.18 (glutathione transferase)
Source identifiers: SABIO-RK 9577
MetaNetX MNXR133814
